Organism: Homo sapiens
Modification: ubiquitination

Substrates and sites (the sources may list a subunit or partner of the modifying enzyme):
JAK2: Lys970 [SIGNOR; PMID 28676638]

Enzyme: CBL
Protein name: E3 ubiquitin-protein ligase CBL